Pathway figure: Summary of working thesis of the study
Paper: Exenatide Delays the Progression of Nonalcoholic Fatty Liver Disease in C57BL/6 Mice, Which May Involve Inhibition of the NLRP3 Inflammasome through the Mitophagy Pathway. Ning Shao, et al. Gastroenterol Res Pract. 2018;2018:1864307. PMC5925008, F5
Automatic matches of the figure's words to Homo sapiens gene names (unchecked): NLRP3, IL1B, IL16

Caption: Summary of working thesis of the study. The hypothesis arising from the data.
